GDP-Man:Man(3)GlcNAc(2)-PP-Dol alpha-1,2-mannosyltransferase (gene ALG11, UniProt P53954, HMDBP12752); also called Alpha-1,2-mannosyltransferase ALG11, Asparagine-linked glycosylation protein 11, Glycolipid 2-alpha-mannosyltransferase

Organism: Saccharomyces cerevisiae S288C
EC: 2.4.1.131
Specific function: Required for N-linked oligosaccharide assembly. Has a role in the last step of the synthesis of the Man(5)GlcNAc(2)-PP-dolichol core oligosaccharide on the cytoplasmic face of the endoplasmic reticulum.
Domains: Glycos_transf_1 (PF00534), ALG11_N (PF15924)

Reactions
Guanosine diphosphate mannose + D-Man-alpha-(1->3)-(D-Man-alpha-(1->6))-D-Man-beta-(1->4)-D-GlcNAc-beta-(1->4)-D-GlcNAc-diphosphodolichol = Guanosine diphosphate + D-Man-alpha-(1->2)-D-Man-alpha-(1->2)-D-Man-alpha-(1->3)-(D-Man-alpha-(1->6))-D-Man-beta-(1->4)-D-GlcNAc-beta-(1->4)-D-GlcNAc-diphosphodolichol (experimental data)
reaction R06127 (experimental data)
reaction R06128 (experimental data)

Associated metabolites
Core oligosaccharide

Pathways
N-Glycan biosynthesis (map00510); protein glycosylation; Various types of N-glycan biosynthesis (map00513)

Gene Ontology
Biological process: oligosaccharide-lipid intermediate biosynthetic process; protein N-linked glycosylation; protein glycosylation
Cellular component: endoplasmic reticulum membrane; integral to membrane; membrane
Molecular function: alpha-1,2-mannosyltransferase activity; GDP-Man:Man3GlcNAc2-PP-Dol alpha-1,2-mannosyltransferase activity

References
PMID 11278778, PMID 8533472, PMID 8904343, PMID 9169873, PMID 16878994, PMID 24374639, PMID 14562106, PMID 15044395, PMID 19929855